Curated chemical-gene interactions, Comparative Toxicogenomics Database
Organism: organism not stated

Interactions in context:
- the compound binds to and results in decreased activity of DRD3 protein (PMID 9085054)

Compound: 7-(N,N-dipropylamino)-5,6,7,8-tetrahydronaphtho(2,3-b)dihydro-2,3-furan (MeSH C090812)
